MNXR147708: reaction in the MetaNetX namespace

Reaction: [2-(trimethylamino)ethyl]phosphonate = 2-(dimethylaminoethyl)phosphonate + Activated methyl group
Not balanced or not checked.
Compounds:
- [2-(trimethylamino)ethyl]phosphonate (MNXM6076; chebi:149625), C5H14NO3P, charge 0, SMILES C[N+](C)(C)CCP(=O)([O-])O
- 2-(dimethylaminoethyl)phosphonate (MNXM6703; chebi:231836), C4H12NO3P, charge 0, SMILES C[NH+](C)CCP(=O)([O-])O
- Activated methyl group (MNXM730258; keggC:C10905)

The same reaction in each source database:
- KEGG R02592: N-Dimethyl-2-aminoethylphosphonate + Activated methyl group <=> N-Trimethyl-2-aminoethylphosphonate
